Compound: Phosphatidylethanolamine
KEGG compound C00350
Also called: (3-Phosphatidyl)ethanolamine; (3-Phosphatidyl)-ethanolamine; Cephalin; O-(1-beta-Acyl-2-acyl-sn-glycero-3-phospho)ethanolamine; 1-Acyl-2-acyl-sn-glycero-3-phosphoethanolamine; L-1-Phosphatidylethanolamine

## Properties
* Formula: C7H12NO8PR2

## Reactions
* Phosphatidylethanolamine + H2O <=> Ethanolamine + Phosphatidate (R02051, EC 3.1.4.4)
* Phosphatidylethanolamine + H2O <=> 1,2-Diacyl-sn-glycerol + Ethanolamine phosphate (R02052, EC 3.1.4.3, 3.1.4.62)
* Phosphatidylethanolamine + H2O <=> 1-Acyl-sn-glycero-3-phosphoethanolamine + Fatty acid (R02053, EC 3.1.1.4)
* Phosphatidylethanolamine + H2O <=> 2-Acyl-sn-glycero-3-phosphoethanolamine + Fatty acid (R02054, EC 3.1.1.32)
* Phosphatidylserine <=> Phosphatidylethanolamine + CO2 (R02055, EC 4.1.1.65)
* S-Adenosyl-L-methionine + Phosphatidylethanolamine <=> S-Adenosyl-L-homocysteine + Phosphatidyl-N-methylethanolamine (R02056, EC 2.1.1.17)
* CDP-ethanolamine + 1,2-Diacyl-sn-glycerol <=> CMP + Phosphatidylethanolamine (R02057, EC 2.7.8.1)
* Phosphatidylethanolamine + CoA <=> 1-Acyl-sn-glycero-3-phosphoethanolamine + Acyl-CoA (R04480, EC 2.3.1.23)
* Acyl-[acyl-carrier protein] + 2-Acyl-sn-glycero-3-phosphoethanolamine <=> Acyl-carrier protein + Phosphatidylethanolamine (R04864, EC 2.3.1.40)
* Phosphatidylethanolamine + G00140 <=> 1,2-Diacyl-sn-glycerol + G00141 (R05923, EC 2.7.-.-)
* Phosphatidylethanolamine + G00141 <=> 1,2-Diacyl-sn-glycerol + G00151 (R05924, EC 2.7.-.-)
* Phosphatidylethanolamine + L-Serine <=> Phosphatidylserine + Ethanolamine (R07376, EC 2.7.8.29)
* Phosphatidylethanolamine + G00149 <=> 1,2-Diacyl-sn-glycerol + G13044 (R08107, EC 2.7.-.-)
* Phosphatidylglycerol + Phosphatidylethanolamine <=> Cardiolipin + Ethanolamine (R11062, EC 2.7.8.-)
* Phosphatidylethanolamine + KDO2-lipid A <=> 1,2-Diacyl-sn-glycerol + PEtN-KDO2-lipid A (R11204, EC 2.7.8.42)
* Phosphatidylethanolamine + KDO2-lipid IVA <=> 1,2-Diacyl-sn-glycerol + PEtN-KDO2-lipid IV(A) (R11205, EC 2.7.8.42)
* Phosphatidylethanolamine + KDO2-lipid A <=> Diacylglycerol + KDO2-lipid A 1-(2-aminoethyl diphosphate) (R11555, EC 2.7.8.43)
* Phosphatidylethanolamine + KDO2-lipid A <=> Diacylglycerol + KDO2-lipid A 4'-(2-aminoethyl diphosphate) (R11556, EC 2.7.8.43)
* Phosphatidylethanolamine + KDO2-lipid A 1-(2-aminoethyl diphosphate) <=> Diacylglycerol + KDO2-lipid A 1,4'-bis(2-aminoethyl diphosphate) (R11557, EC 2.7.8.43)
* Phosphatidylethanolamine + 1-Dephospho-KDO2-lipid A <=> Diacylglycerol + 1-PEtN-KDO2-lipid A (R12202, EC 2.7.8.43)
* G13128 + Phosphatidylethanolamine <=> G00148 + 1,2-Diacyl-sn-glycerol (R12351, EC 2.7.-.-)
* Phosphatidylethanolamine + G13044 <=> 1,2-Diacyl-sn-glycerol + G13152 (R12702, EC 2.7.-.-)
* Phosphatidylethanolamine + N-Acylsphingosine <=> Ceramide phosphoethanolamine + 1,2-Diacyl-sn-glycerol (R13541, EC 2.7.8.48)

## Pathways
* Glycosylphosphatidylinositol (GPI)-anchor biosynthesis (map00563)
* Glycerophospholipid metabolism (map00564)
* Metabolic pathways (map01100)
* Biosynthesis of secondary metabolites (map01110)
* Autophagy - other (map04136)
* Autophagy - yeast (map04138)
* Autophagy - animal (map04140)
* Retrograde endocannabinoid signaling (map04723)
* Pathogenic Escherichia coli infection (map05130)
* Kaposi sarcoma-associated herpesvirus infection (map05167)

## Modules
* Phosphatidylcholine (PC) biosynthesis, PE => PC (M00091)
* Phosphatidylethanolamine (PE) biosynthesis, ethanolamine => PE (M00092)
* Phosphatidylethanolamine (PE) biosynthesis, PA => PS => PE (M00093)

## Networks
* Kaposi sarcoma-associated herpesvirus (KSHV) (nt06164)
* Shigella (nt06182)
* Amyotrophic lateral sclerosis (nt06464)
* Pathways of neurodegeneration (nt06466)
* Autophagy (nt06532)
* Mitophagy (nt06536)

## Classification
* Compounds with biological roles > Lipids > Phospholipids > Glycerophospholipids
* Lipids > GP  Glycerophospholipids > GP02 Glycerophosphoethanolamines > GP0201 Diacylglycerophosphoethanolamines
* Anatomical Therapeutic Chemical (ATC) classification > A ALIMENTARY TRACT AND METABOLISM > A05 BILE AND LIVER THERAPY > A05B LIVER THERAPY, LIPOTROPICS > A05BA Liver therapy > A05BA10 Phospholipids

## Comment
* Generic compound in reaction hierarchy
* ATC code: A05BA10

## Cross-references
* CAS: 39382-08-6
* PubChem: 3643
* ChEBI: 16038
